ypjQ
Bacillus subtilis 168, DBTBS 4.1

Genes
Genes Synonyms Direction Genome position Function COG ID
ypjQ
- 2297984..2298517 COG1267I

Operon evidence: Genome analysis
Reference: Genbank L77246

Promoters

No Data

Terminator

Terminator sequence Absolute position Position from stop codon Free energy [kcal/mol] Downstream of
AAAAATCATTTCTGGGTTCAGAAATGATTTTTTATTGTGTTA
     >>>>>>>>>    <<<<<<<<<
2297951..2297972
12..33
-12.3
ypjQ
